IFNL1 (interleukin 29 (interferon, lambda 1))
Signalling relations curated in SPIKE. Organism: Homo sapiens.

- Upstream: FOXL2 activates (+) IFNL1 by transcription regulation [Batista 2007, PMID 17360647]